SPTLC3: pathway-derived functional interactions
Reactome functional interaction network. Organism: Homo sapiens.

SPTLC3 is functionally linked, without direction, to [same complex] SPTLC1, SPTSSA, SPTSSB.
SPTLC3 is inhibited by (-) [inhibition] ORMDL1, ORMDL2, ORMDL3.